Oxygen-independent coproporphyrinogen-III oxidase (hemN, b3867, UniProt P32131); also called Coprogen oxidase, Coproporphyrinogenase

Organism: Escherichia coli K-12 MG1655
EC: 1.3.98.3
Location: Cytoplasm
General function: Involved in coproporphyrinogen oxidase activity
Specific function: Anaerobic transformation of coproporphyrinogen-III into protoporphyrinogen-IX

Pathways
Porphyrin and chlorophyll metabolism (ec00860)

Metabolites
5'-Deoxyadenosine; Carbon dioxide; Coproporphyrin III; Coproporphyrinogen III; L-Methionine; Protoporphyrinogen IX; S-Adenosylmethionine

Gene Ontology
Component: cell part; cytoplasm; intracellular part
Function: binding; catalytic activity; coproporphyrinogen oxidase activity; iron-sulfur cluster binding; metal cluster binding; oxidoreductase activity; oxidoreductase activity, acting on the CH-CH group of donors; oxidoreductase activity, acting on the CH-CH group of donors, oxygen as acceptor
Process: metabolic process; nitrogen compound metabolic process; oxidation reduction; porphyrin biosynthetic process; porphyrin metabolic process; tetrapyrrole metabolic process

References
PMID 9278503, PMID 16738553, PMID 15967800, PMID 14633981, PMID 12114526, PMID 8346018, PMID 7768836